# Perineurioma
Organism: Homo sapiens
Source: DisGeNet, disease

Members (5):
CDKN2A, EED, FOXR2, NF1, SUZ12